Exploring the Mechanism of Scutellaria baicalensis Georgi Efficacy against Oral Squamous Cell Carcinoma Based on Network Pharmacology and Molecular Docking Analysis
Exploring the Mechanism of Scutellaria baicalensis Georgi Efficacy against Oral Squamous Cell Carcinoma Based on Network Pharmacology and Molecular Docking Analysis. Fanfan Hou, et al. Evid Based Complement Alternat Med. 2021;2021:5597586. PMC8292061, F5

The network of “compound-target-pathway” of SBG for OSCC (the pink nodes represent the target of SBG for OSCC, the purple nodes represent the drug composition, and the green nodes represent the signaling pathway for SBG against OSCC).

Automatic matches of the figure's words to Homo sapiens gene names (unchecked): AN, IKBKB, TERT, ALK, F2, KIT, ESR2, EGFR, CDK1, SRC, CDC42, MMP2, FLT3, VEGFA, INSR
